NPL (Homo sapiens): relations recorded in HumanCyc
The pairs below are inferred automatically from reactions and complexes. Any citations are for those, not for the pair itself.

NPL catalyses a step that precedes the step catalysed by AGXT [PMID 6783036]; AGXT2; GNE; GPT [PMID 1931970, 9119391, 11863375, 16147865, 22692205]; GPT2 [PMID 11863375]; LDHA [PMID 1996957, 2440048, 3435492, 11276087, 11377399, 16147865 and 4 more]; LDHAL6A [PMID 1996957, 2440048, 3435492, 11276087, 11377399, 16147865 and 4 more]; LDHAL6B; LDHB [PMID 1996957, 2440048, 3435492, 11276087, 11377399, 16147865 and 4 more]; LDHC [PMID 1996957, 2440048, 3435492, 11276087, 11377399, 16147865 and 4 more]; TYW1; VDAC1 [PMID 8726225, 16147865, 21156174, 22692205, 23233904, 25748677 and 2 more]; VDAC2; VDAC3.
NPL controls consumption of aceneuramate.
NPL controls production of ManNAc; pyruvate [PMID 16147865, 22692205].